# perinuclear vesicle
Organism: Homo sapiens
Source: Ramilowski location, location

Members (5):
1. FGFR3, GPRC5C, KLC1, KLC2, MAP3K4